Organism: Escherichia coli K-12 MG1655
EC: 4.2.1.20
General function: Involved in catalytic activity
Specific function: The beta subunit is responsible for the synthesis of L- tryptophan from indole and L-serine

## Reactions
Indole + L-Serine => Water + L-Tryptophan (R00674; PMID 21988831)

## Pathways
Glycine, serine and threonine metabolism (ec00260); Metabolic pathways (eco01100); Phenylalanine, tyrosine and tryptophan biosynthesis (ec00400); Tryptophan metabolism (ec00380)

## Metabolites
D-Glyceraldehyde 3-phosphate; Indole; Indoleglycerol phosphate; L-Serine; L-Tryptophan; Water

## Gene Ontology
Function: binding; carbon-oxygen lyase activity; catalytic activity; cofactor binding; hydro-lyase activity; lyase activity; pyridoxal phosphate binding; tryptophan synthase activity
Process: cellular amino acid and derivative metabolic process; cellular amino acid derivative metabolic process; cellular biogenic amine metabolic process; cellular metabolic process; indolalkylamine metabolic process; metabolic process; tryptophan metabolic process

## References
PMID 9097039, PMID 9278503, PMID 4552018, PMID 7007651, PMID 4943677, PMID 16738553, PMID 6985892, PMID 9298646, PMID 8095913, PMID 7038627, PMID 1309752

Protein: Tryptophan synthase beta chain (trpB, b1261, UniProt P0A879)